Organism: Bos taurus (Bovine)

Member: Aldehyde dehydrogenase 1A1, gene ALDH1A1, UniProt P48644, EC 1.2.1.19, 1.2.1.28, 1.2.1.3, 1.2.1.36
  an aldehyde + NAD(+) + H2O => a carboxylate + NADH + 2 H(+) [RHEA:16185] PMID:7786847
  all-trans-retinal + NAD(+) + H2O => all-trans-retinoate + NADH + 2 H(+) [RHEA:42080] PMID:7786847
  9-cis-retinal + NAD(+) + H2O => 9-cis-retinoate + NADH + 2 H(+) [RHEA:42084]
  11-cis-retinal + NAD(+) + H2O => 11-cis-retinoate + NADH + 2 H(+) [RHEA:47132]
  13-cis-retinal + NAD(+) + H2O => 13-cis-retinoate + NADH + 2 H(+) [RHEA:67332]
  3-deoxyglucosone + NAD(+) + H2O => 2-dehydro-3-deoxy-D-gluconate + NADH + 2 H(+) [RHEA:67244]
  (E)-4-hydroxynon-2-enal + NAD(+) + H2O => (E)-4-hydroxynon-2-enoate + NADH + 2 H(+) [RHEA:67248]
  malonaldehyde + NAD(+) + H2O => 3-oxopropanoate + NADH + 2 H(+) [RHEA:67252]
  hexanal + NAD(+) + H2O => hexanoate + NADH + 2 H(+) [RHEA:67276]
  propanal + NAD(+) + H2O => propanoate + NADH + 2 H(+) [RHEA:67256] PMID:7786847
  acetaldehyde + NAD(+) + H2O => acetate + NADH + 2 H(+) [RHEA:25294]
  benzaldehyde + NAD(+) + H2O => benzoate + NADH + 2 H(+) [RHEA:11840]
  4-aminobutanal + NAD(+) + H2O => 4-aminobutanoate + NADH + 2 H(+) [RHEA:19105]
  D-glyceraldehyde + NAD(+) + H2O => (R)-glycerate + NADH + 2 H(+) [RHEA:30783]
  acrolein + NAD(+) + H2O => acrylate + NADH + 2 H(+) [RHEA:69084]
  butanal + NAD(+) + H2O => butanoate + NADH + 2 H(+) [RHEA:69088]
  pentanal + NAD(+) + H2O => pentanoate + NADH + 2 H(+) [RHEA:69092]
  heptanal + NAD(+) + H2O => heptanoate + NADH + 2 H(+) [RHEA:44108]
  octanal + NAD(+) + H2O => octanoate + NADH + 2 H(+) [RHEA:44100]
  nonanal + NAD(+) + H2O => nonanoate + NADH + 2 H(+) [RHEA:69759]
  decanal + NAD(+) + H2O => decanoate + NADH + 2 H(+) [RHEA:44104]
  undecanal + NAD(+) + H2O => undecanoate + NADH + 2 H(+) [RHEA:88099]
  dodecanoate + NADH + 2 H(+) => dodecanal + NAD(+) + H2O [RHEA:44168]
  tridecanal + NAD(+) + H2O => tridecanoate + NADH + 2 H(+) [RHEA:88103]
  (Z)-hept-4-enal + NAD(+) + H2O => (Z)-hept-4-enoate + NADH + 2 H(+) [RHEA:88111]
  (E)-non-2-enal + NAD(+) + H2O => (E)-non-2-enoate + NADH + 2 H(+) [RHEA:69767]
  (E)-cinnamaldehyde + NAD(+) + H2O => (E)-cinnamate + NADH + 2 H(+) [RHEA:88115]
  3-phenylpropanal + NAD(+) + H2O => 3-phenylpropanoate + NADH + 2 H(+) [RHEA:88119]
  Location: Cytoplasm, cytosol. Cell projection, axon
  Evidence for the pathway: experimental (PMID:7786847)
Member: Lecithin retinol acyltransferase, gene LRAT, UniProt Q9BGL2, EC 2.3.1.135
  all-trans-retinol--[retinol-binding protein] + a 1,2-diacyl-sn-glycero-3-phosphocholine => apo--[retinol-binding protein] + an all-trans-retinyl ester + a 2-acyl-sn-glycero-3-phosphocholine [RHEA:17469] PMID:2722792
  all-trans-retinol + 1,2-dihexadecanoyl-sn-glycero-3-phosphocholine => all-trans-retinyl hexadecanoate + 2-hexadecanoyl-sn-glycero-3-phosphocholine [RHEA:43904] PMID:9920938
  1,2-diheptanoyl-sn-glycero-3-phosphocholine + all-trans-retinol--[retinol-binding protein] => all-trans-retinyl heptanoate + 2-heptanoyl-sn-glycero-3-phosphocholine + apo--[retinol-binding protein] [RHEA:55320]
  1,2-dioctanoyl-sn-glycero-3-phosphocholine + all-trans-retinol--[retinol-binding protein] => 2-octanoyl-sn-glycero-3-phosphocholine + all-trans-retinyl octanoate + apo--[retinol-binding protein] [RHEA:56240]
  all-trans-retinol--[retinol-binding protein] + 1,2-dihexadecanoyl-sn-glycero-3-phosphocholine => apo--[retinol-binding protein] + all-trans-retinyl hexadecanoate + 2-hexadecanoyl-sn-glycero-3-phosphocholine [RHEA:56244]
  1,2-didodecanoyl-sn-glycero-3-phosphocholine + all-trans-retinol--[retinol-binding protein] => 2-dodecanoyl-sn-glycero-3-phosphocholine + all-trans-retinyl dodecanoate + apo--[retinol-binding protein] [RHEA:56248]
  Regulation: Inhibited by all-trans-retinyl alpha-bromoacetate and N-boc-L-biocytinyl-11-aminoundecane chloro-methyl ketone (BACMK).
  Location: Endoplasmic reticulum membrane; Single-pass membrane protein. Rough endoplasmic reticulum. Endosome, multivesicular body. Cytoplasm, perinuclear region
Member: Retinol dehydrogenase 10, gene RDH10, UniProt Q8HZT6, EC 1.1.1.300
  all-trans-retinol + NADP(+) = all-trans-retinal + NADPH + H(+) [RHEA:25033]
  Location: Microsome membrane; Single-pass membrane protein. Endoplasmic reticulum membrane; Single-pass membrane protein
Member: Retinol dehydrogenase 12, gene RDH12, UniProt P59837, EC 1.1.1.300
  all-trans-retinol + NADP(+) = all-trans-retinal + NADPH + H(+) [RHEA:25033]
  11-cis-retinol + NADP(+) = 11-cis-retinal + NADPH + H(+) [RHEA:54912]
  9-cis-retinol + NADP(+) = 9-cis-retinal + NADPH + H(+) [RHEA:54916]
  a 4-hydroxynonen-1-ol + NADP(+) = a 4-hydroxynonenal + NADPH + H(+) [RHEA:58336]
  (E)-non-2-en-1-ol + NADP(+) = (E)-non-2-enal + NADPH + H(+) [RHEA:58332]
  (Z)-non-6-en-1-ol + NADP(+) = (Z)-non-6-enal + NADPH + H(+) [RHEA:58328]
  nonan-1-ol + NADP(+) = nonanal + NADPH + H(+) [RHEA:58380]
  Function: Retinoids dehydrogenase/reductase with a clear preference for NADP. Displays high activity towards 9-cis, 11-cis and all-trans-retinal. Shows very weak activity towards 13-cis-retinol. Also exhibits activity, albeit with lower affinity than for retinaldehydes, towards lipid peroxidation products (C9 aldehydes) such as 4-hydroxynonenal and trans-2-nonenal. May play an important function in photoreceptor cells to detoxify 4-hydroxynonenal and potentially other toxic aldehyde products resulting from lipid peroxidation. Has no dehydrogenase activity towards steroids.
  Evidence for the pathway: by similarity
Member: Retinol dehydrogenase 14, gene RDH14, UniProt Q17QW3, EC 1.1.1.300
  all-trans-retinol + NADP(+) = all-trans-retinal + NADPH + H(+) [RHEA:25033]
  11-cis-retinol + NADP(+) = 11-cis-retinal + NADPH + H(+) [RHEA:54912]
  9-cis-retinol + NADP(+) = 9-cis-retinal + NADPH + H(+) [RHEA:54916]
  Evidence for the pathway: by similarity
Member: Retinol dehydrogenase 5, gene RDH5, UniProt Q27979, EC 1.1.1.209, 1.1.1.315, 1.1.1.53
  11-cis-retinol + NAD(+) = 11-cis-retinal + NADH + H(+) [RHEA:42060] PMID:7544779, PMID:7836368, PMID:9654122
  9-cis-retinol + NAD(+) = 9-cis-retinal + NADH + H(+) [RHEA:42052] PMID:7544779, PMID:9654122
  13-cis-retinol + NAD(+) = 13-cis-retinal + NADH + H(+) [RHEA:42056] PMID:7544779, PMID:9654122
  androsterone + NAD(+) = 5alpha-androstan-3,17-dione + NADH + H(+) [RHEA:20381]
  5alpha-androstane-3alpha,17beta-diol + NAD(+) = 17beta-hydroxy-5alpha-androstan-3-one + NADH + H(+) [RHEA:42004]
  Regulation: Inhibited by 9-cis-, 13-cis- and all-trans-retinoic acids, with the most potent inhibitor being 13-cis-retinoic acid. Weakly inhibited by oleic acid.
  Location: Endoplasmic reticulum membrane; Multi-pass membrane protein; Lumenal side. Microsome membrane
  Evidence for the pathway: experimental (PMID:7836368)

Pathway: retinol metabolism (cofactor metabolism) in Bos taurus (Bovine).
